Compound: Malonylshisonin
KEGG compound C16299

Properties:
Formula: C39H39O21
Exact mass: 843.1984
Mol weight: 843.71

Reactions:
Cyanidin 3-O-(6-O-p-coumaroyl)glucoside-5-O-glucoside + Malonyl-CoA <=> Malonylshisonin + CoA (R07910, EC 2.3.1.172)

Pathways:
Anthocyanin biosynthesis (map00942)
Biosynthesis of secondary metabolites (map01110)

Classification:
Lipids > PK  Polyketides > PK12 Flavonoids > PK1201 Anthocyanidins
Phytochemical compounds > Flavonoids > Flavonoids > Anthocyanidins and anthocyanins
Glycosides > O-glycosides > Anthocyanin glycosides > Glycosylated cyanidin
Dietary phytochemicals [br08012.html] > Flavonoids

Cross-references:
PubChem: 47205607
LIPIDMAPS: LMPK12010162
KNApSAcK: C00006824
NIKKAJI: J346.164E
